Equation: (+)-neomenthol + NADP(+) = (1R,4S)-menthone + NADPH + H(+)
Left side:
- (+)-neomenthol: CHEBI:15402; formula C10H20O, charge 0; SMILES CC(C)[C@@H]1CC[C@@H](C)C[C@@H]1O
- NADP(+) [NADP(3−)]: CHEBI:58349; formula C21H25N7O17P3, charge -3; SMILES NC(=O)c1ccc[n+]([C@@H]2O[C@H](COP(=O)([O-])OP(=O)([O-])OC[C@H]3O[C@@H](n4cnc5c(N)ncnc54)[C@H](OP(=O)([O-])[O-])[C@@H]3O)[C@@H](O)[C@H]2O)c1
Right side:
- (1R,4S)-menthone [(−)-menthone]: CHEBI:15410; formula C10H18O, charge 0; SMILES CC(C)[C@@H]1CC[C@@H](C)CC1=O
- NADPH [NADPH(4−)]: CHEBI:57783; formula C21H26N7O17P3, charge -4; SMILES NC(=O)C1=CN([C@@H]2O[C@H](COP(=O)([O-])OP(=O)([O-])OC[C@H]3O[C@@H](n4cnc5c(N)ncnc54)[C@H](OP(=O)([O-])[O-])[C@@H]3O)[C@@H](O)[C@H]2O)C=CC1
- H(+) [hydron]: CHEBI:15378; formula H, charge 1; SMILES [H+]
Reaction SMILES (left to right): CC(C)[C@@H]1CC[C@@H](C)C[C@@H]1O.NC(=O)C1=CC=C[N+]([C@@H]2O[C@H](COP(=O)([O-])OP(=O)([O-])OC[C@H]3O[C@@H](N4C=NC5=C4N=CN=C5N)[C@H](OP(=O)([O-])[O-])[C@@H]3O)[C@@H](O)[C@H]2O)=C1>>CC(C)[C@@H]1CC[C@@H](C)CC1=O.NC(=O)C1=CN([C@@H]2O[C@H](COP(=O)([O-])OP(=O)([O-])OC[C@H]3O[C@@H](N4C=NC5=C4N=CN=C5N)[C@H](OP(=O)([O-])[O-])[C@@H]3O)[C@@H](O)[C@H]2O)C=CC1.[H+]
Status: approved, chemically balanced.

Enzymes curated in Swiss-Prot (2 proteins, 2 organisms):
- Arabidopsis thaliana (Mouse-ear cress): SDR1 (Q9M2E2; experimental; PMID:18599651)
- Capsicum annuum (Capsicum pepper): MNR1 (B2X050)

Literature: PMID:18599651, PMID:16662335

Enzyme classification: EC 1.1.1.208, (+)-neomenthol dehydrogenase
Gene Ontology function: GO:0047501 (+)-neomenthol dehydrogenase activity
Cross-references: MetaCyc %2b-NEOMENTHOL-DEHYDROGENASE-RXN; KEGG R02548
Rhea entry RHEA:23812.
